Caption: Neuromodulatory regulation of wakefulness, autonomic changes, and cerebrospinal fluid (CSF) clearance. This schematic illustrates the interplay among neuromodulators, pharmacologic agents, and cerebrovascular dynamics that influence CSF clearance. Norepinephrine (NE) promotes wakefulness and vasoconstriction, both of which negatively impact CSF clearance. Xie et al.47 show that pan adrenergic receptor antagonism may enhance CSF clearance by reducing arousal and increasing the interstitial space. NE also promotes slow vasomotion during sleep, found to be important for driving glymphatic clearance. Histamine promotes arousal and local vasodilation, both of which inhibit CSF efflux. Orexin promotes arousal and suppresses slow‐wave sleep, which in turn inhibits CSF clearance. DORAs facilitate slow‐wave sleep and may indirectly enhance CSF clearance. This pathway highlights the role of orexin signaling in balancing wakefulness and restorative sleep processes critical for efficient CSF‐mediated waste clearance. Prolonged or aberrant activity of these wake‐promoting neuromodulators can lead to sleep disruptions and insufficient CSF clearance. Created in BioRender. Gordon, B. (2026) https://BioRender.com/buxmp67
Paper: Wake‐promoting neuromodulators in Alzheimer's disease: Implications for sleep and brain clearance. Taylor J. Pedersen, et al. Alzheimers Dement. 2026 Mar;22(3). PMC13093618, F2
Pathway figure: Neuromodulatory regulation of wakefulness, autonomic changes, and cerebrospinal fluid (CSF) clearance
